Caption: Schematic Diagram of ROS Sources, Immunological Roles, and Disease-Associated Pathways. This figure illustrates the mechanistic role of ROS in immunity and disease pathogenesis. ROS may originate from the cytosol (Cyto-ROS), mitochondria (MitoROS), peroxisomes (PeroxROS), or endoplasmic reticulum (ER-ROS), and include species such as superoxide anion (O2−). On one hand, ROS upregulate NLRP3 to promote IL-1β release, which is linked to inflammatory diseases. They also contribute to atherosclerosis via endothelial dysfunction, diabetes via β-cell damage, and stroke via neuronal death. On the other hand, dysregulated NOX activity (CGD) increases infection risk; altered ROS levels (in ESRD) impair natural killer (NK) cell cytotoxicity via the NKG2D-MIC axis, which can be modulated by catalase. Additionally, ROS participate in immune processes such as T-cell proliferation (via the TCR pathway). Created with BioGDP.com [16]
Paper: The Metabolic Regulation of the NKG2D-Positive NK and T Cells and Their Role in Disease Progression. Jiayi Tang, et al. Biomolecules. 2025 Nov;15(11). PMC12650558, F2
Pathway figure: ROS Sources, Immunological Roles, and Disease-Associated Pathways
